Pathway: beta-carotene biosynthesis
Organism: Pseudescherichia vulneris (Escherichia vulneris)

Class: Carotenoid biosynthesis

Member: Lycopene beta-cyclase, gene crtY, UniProt Q01331, EC 5.5.1.19
  a carotenoid psi-end derivative => a carotenoid beta-end derivative [RHEA:55620] PMID:8422926, PMID:7808389
  all-trans-lycopene => gamma-carotene [RHEA:32219]
  gamma-carotene => all-trans-beta-carotene [RHEA:32239]
  Cofactors: FAD
  Evidence for the pathway: curator inference (PMID:7808389, PMID:8422926)
